Pathway: L-leucine biosynthesis
Organism: Bifidobacterium animalis subsp. lactis (strain AD011)

Class: Amino-acid biosynthesis

Sub-pathway: L-leucine from 3-methyl-2-oxobutanoate
Step 2 of 4: 3-isopropylmalate dehydratase large subunit, gene leuC (BLA_0229), UniProt B8DVN0, EC 4.2.1.33
  (2R,3S)-3-isopropylmalate = (2S)-2-isopropylmalate [RHEA:32287]
  Cofactors: [4Fe-4S] cluster
  Evidence for the pathway: by sequence model
Step 2 of 4: 3-isopropylmalate dehydratase small subunit, gene leuD (BLA_0230), UniProt B8DVN1, EC 4.2.1.33
  (2R,3S)-3-isopropylmalate = (2S)-2-isopropylmalate [RHEA:32287]
  Function: Catalyzes the isomerization between 2-isopropylmalate and 3-isopropylmalate, via the formation of 2-isopropylmaleate.
  Evidence for the pathway: by sequence model
